Relations of Homo sapiens SLC16A1-AS1 in Comparative Toxicogenomics Database, through Pathway Commons
Gene-to-gene relations here were derived automatically, often by joining two papers through a shared chemical. They need not mean that one gene acts on the other.

SLC16A1-AS1 has its expression controlled by NOG [PMID 27188386].
SLC16A1-AS1 is affected by aristolochic acid A [PMID 33212167]; benzo[a]pyrene [PMID 32234424]; dorsomorphin [PMID 27188386]; entinostat [PMID 26272509, 27188386]; nickel atom [PMID 25583101]; perfluorononanoic acid [PMID 32588087].